Recon3D: Glycerophospholipid metabolism (part 1 of 2)
Organism: Homo sapiens
165 reactions and 120 genes.

reaction | equation | compartment | EC | gene rule | PMID
CHATn: Choline O-acetyltransferase | Acetyl-CoA + Choline <-> Acetylcholine + CoA | nucleus | 2.3.1.6 | CHAT or CHAT or CHAT or CHAT | -
PCHOLPg_hs: Choline phosphatase | H2O + Phosphatidylcholine (homo sapiens) -> Choline + H+ + Phosphatidic acid (homo sapiens) | golgi apparatus | - | PLD1 | -
MAGLINL_HSe: Lipase, Extracellular, Formation of 1-Linoleoylglycerol | Diacylglycerol (homo sapiens) + H2O -> Rtotal c + H+ + 1-Linoleoylglycerol | extracellular space | - | LPL or CEL | -
LPS6e: Lipase, Extracellular, Formation of 1-Stearoylglycerol | Diacylglycerol (homo sapiens) + H2O -> Rtotal c + H+ + 1-Stearoylglycerol | extracellular space | - | LPL or CEL | -
LPS7e: Lipase, Extracellular, Formation of 1-Linoleoylglycerol | Diacylglycerol (homo sapiens) + H2O -> Rtotal c + H+ + 1-Arachidonoyl Glycerol | extracellular space | - | LPL or CEL | -
ARACHETH: Formation of O-Arachidonoyl Ethanolamine | H2O + 1-Arachidonoyl-Sn-Glycero-3-Phosphoethanolamine -> O-Arachidonoyl Ethanolamine + H+ + Phosphatidic acid (homo sapiens) | extracellular space | - | PLD1 or PLD2 | -
DOCOHEXETHc: Formation of Docosahexaenoyl Ethanolamide | H2O + 1-Docosahexenoylglyceroethanolamine (Delta 4, 7, 10, 13, 16, 19), Lpe (22:6) -> Docosahexaenoyl Ethanolamide + Phosphatidic acid (homo sapiens) | extracellular space | - | PLD1 or PLD2 | -
DOCTETETH: Formation of Docosatetraenoyl Ethanolamide (22:4, Delta 7, 10, 13, 16) | H2O + 1-Docosatetraenoyglycerophosphoethanolamine (22:4, Delta 7, 10, 13, 16) -> Docosatetraenoyl Ethanolamide (22:4, Delta 7, 10, 13, 16) + Phosphatidic acid (homo sapiens) | extracellular space | - | PLD1 or PLD2 | -
HEXDECEETH: Formation of C16:1-Ethanolamide | H2O + 1-Hexadecenoylglycerophosphoethanolamine (C16:1 Pe, Delta 9) -> Hexadecenoyl Ethanolamide, C16:1-Ethanolamide (Delta 9) + Phosphatidic acid (homo sapiens) | extracellular space | - | PLD1 or PLD2 | -
PEPALM: Formation of Palmitoylethanolamide | H2O + 1-Palmitoylglycerophosphoethanolamine -> Phosphatidic acid (homo sapiens) + Palmitoylethanolamide | extracellular space | - | PLD1 or PLD2 | -
STEETH: Formation of Stearoyl Ethanolamide | H2O + 1-Stearoylglycerophosphoethanolamine -> Phosphatidic acid (homo sapiens) + Stearoyl Ethanolamide | extracellular space | - | PLD1 or PLD2 | -
TETDECAETH: Formation of C14:0-Ethanolamide | H2O + 1-Didecanoylglycerophosphoethanolamine (C12:0 Pe) -> Phosphatidic acid (homo sapiens) + C14:0-Ethanolamide, Tetradecanoyl Ethanolamide | extracellular space | - | PLD1 or PLD2 | -
HMR_0002: Lipoprotein Lipase | Tags-Chylomicron-Pool + H2O -> 1,2-Diacylglycerol-Chylomicron-Pool + Fatty-Acid-Chylomicron-Pool | extracellular space | - | LPL | -
HMR_0003: Triacylglycerol Lipase | 1,2-Diacylglycerol-Chylomicron-Pool + H2O -> Monoacylglycerol-Chylomicron-Pool + Fatty-Acid-Chylomicron-Pool | extracellular space | - | PNPLA4 or LIPE or PNPLA3 or LIPG or AADAC or DAGLA or DAGLB or PNLIPRP2 or LIPC or CEL or PNLIP or PNPLA2 or LIPF or PNLIPRP1 or PNLIPRP3 | -
ACHEe: Acetylcholinesterase | Acetylcholine + H2O -> Acetate + Choline + H+ | extracellular space | 3.1.1.7, 3.1.1.8 | ACHE or ACHE | -
DAGKn_hs: Diacylglycerol phosphate kinase (homo sapiens) | ATP + Diacylglycerol (homo sapiens) -> ADP + H+ + Phosphatidic acid (homo sapiens) | nucleus | - | DGKZ or DGKI | -
RE3267E: Diacylglycerol Cholinephosphotransferase | 1,2-Diacyl-sn-glycerol (didodecanoyl, n-C12:0) + CDPethanolamine -> CMP + H+ + Phosphatidylethanolamine (homo sapiens) | extracellular space | - | - | -
MAGOLE_HSe: Lipase, Extracellular, Formation of 1-Oleoylglycerol | Diacylglycerol (homo sapiens) + H2O -> Rtotal c + H+ + 1-Oleoylglycerol | extracellular space | - | LPL or CEL | -
LPS5e: Lipase, Extracellular, Formation of 1-Palmitoylglycerol | Diacylglycerol (homo sapiens) + H2O -> Rtotal c + H+ + 1-Palmitoylglycerol | extracellular space | - | LPL or CEL | -
HEPDECETH: Formation of Heptadecanoyl Thanolamide (C17:0) | H2O + 1-Pentadecanoylglycerophosphoethanolamine (C15:0 Pe) -> Heptadecanoyl Thanolamide (C17:0) + Phosphatidic acid (homo sapiens) | extracellular space | - | PLD1 or PLD2 | -
OLEETH: Formation of Oleoyl Ethanolamide | H2O + 1-Oleoylglycerophosphoethanolamine (Delta 9) -> Oleoyl Ethanolamide + Phosphatidic acid (homo sapiens) | extracellular space | - | PLD1 or PLD2 | -
PELINETH: Formation of Linoleoyl Ethanolamide | H2O + 1-Linoleoylglycerophosphoethanolamine (Delta 9,12) -> Linoleoyl Ethanolamide + Phosphatidic acid (homo sapiens) | extracellular space | - | PLD1 or PLD2 | -
PENDECAETH: Formation of Pentadecanoyl Thanolamide (C15:0) | H2O + 1-Pentadecanoylglycerophosphoethanolamine (C15:0 Pe) -> Phosphatidic acid (homo sapiens) + Pentadecanoyl Thanolamide (C15:0) | extracellular space | - | PLD1 or PLD2 | -
TRIDECETH: Formation of C13:0-Ethanolamide | H2O + 1-Tridecanoylglycerophosphoethanolamine (C13:0 Pe) -> Phosphatidic acid (homo sapiens) + Tridecanoyl Thanolamide (C13:0) | extracellular space | - | PLD1 or PLD2 | -
DIDECAETH: Formation of C12:0-Ethanolamide | H2O + 1-Didecanoylglycerophosphoethanolamine (C12:0 Pe) -> C12:0-Ethanolamide, Didecanoyl Ethanolamide + Phosphatidic acid (homo sapiens) | extracellular space | - | PLD1 or PLD2 | -
DIHOLINETH: Formation of Dihomo-Gamma-Linolenoyl Ethanolamide | H2O + 1-Dihomo-Linolenoylglycerophosphoethanolamine (20:3, Delta 8, 11, 14) -> Dihomo-Gamma-Linolenoyl Ethanolamide + Phosphatidic acid (homo sapiens) | extracellular space | - | PLD1 or PLD2 | -
AGPAT4: 1-Acylglycerol-3-Phosphate O-Acyltransferase 1 (C18:2) | Lysophosphatidic acid (homo sapiens) + Linoleic coenzyme A -> CoA + Phosphatidic acid (homo sapiens) | cytosol | - | - | -
CDS: Phosphatidate cytidylyltransferase | CTP + H+ + Phosphatidic acid (homo sapiens) -> CDP diacylglycerol (homo sapiens) + Diphosphate | cytosol | - | CDS1 or CDS2 | -
CDIPTr: Phosphatidylinositol synthase (Homo sapiens) | CDP diacylglycerol (homo sapiens) + Myo-Inositol <-> CMP + H+ + Phosphatidylinositol (homo sapiens) | cytosol | - | CDIPT or CDIPT | -
PAILPALM_HSPLA2: Formation of 1-Palmitoylglycerophosphoinositol by Phospholipase A2 | H2O + Phosphatidylinositol (homo sapiens) -> R total 2 position + H+ + 1-Palmitoylglycerophosphoinositol | cytosol | - | PLA2G6 or PLA2G2A or PLA2G6 or PLA2G3 or PLA2G4A or PLA2G12A or PLA2G5 or PLA2G2F or PLA2G4B or PLA2G4E | -
MYELIN_HSSYN: Formation of Myelin Sheath | Chsterol c + Phosphatidylinositol (homo sapiens) + Phosphatidylcholine (homo sapiens) + Phosphatidylethanolamine (homo sapiens) + Phosphatidylserine (homo sapiens) + Sulfatide galactocerebroside (homo sapiens) + Sphingomyelin (homo sapiens) -> Myelin Sheath | cytosol | - | - | -
PAILAR_HSPLA2: Formation of 1-Arachidonoylglycerophosphoinositol by Phospholipase A2 | H2O + Phosphatidylinositol (homo sapiens) -> R total 2 position + H+ + 1-Arachidonoylglycerophosphoinositol | cytosol | - | PLA2G6 or PLA2G2A or PLA2G6 or PLA2G3 or PLA2G4A or PLA2G12A or PLA2G5 or PLA2G2F or PLA2G4B or PLA2G4E | -
PIK4: Phosphatidylinositol 4-kinase | ATP + Phosphatidylinositol (homo sapiens) -> ADP + H+ + 1-Phosphatidyl-1D-myo-inositol 4-phosphate (Homo sapiens) | cytosol | - | PI4KB or PI4K2A or PI4KA | -
PI4P5K: Phosphatidylinositol 4-phosphate 5-kinase | ATP + 1-Phosphatidyl-1D-myo-inositol 4-phosphate (Homo sapiens) -> ADP + H+ + Phosphatidylinositol 4,5-bisphosphate (Homo sapiens) | cytosol | - | PIKFYVE or PIP4K2B or PIKFYVE or PIP4K2C or PIP5K1A or PIP5K1C or PIP5K1B or PIP4K2B or PIP4K2A or PIKFYVE | -
PGPPT: Phosphatidyl-CMP: glycerophosphate phosphatidyltransferase | CDP diacylglycerol (homo sapiens) + Glycerol 3-phosphate -> CMP + H+ + Phosphatidyl glycerol phosphate (homo sapiens) | cytosol | - | PGS1 | -
PGPP_hs: Phosphatidylglycerol phosphate phosphatase (homo sapiens) | H2O + Phosphatidyl glycerol phosphate (homo sapiens) -> Phosphatidylglycerol (homo sapiens) + Phosphate | cytosol | - | PTPMT1 | -
CLS_hs: Cardiolipin synthase (homo sapiens) | CDP diacylglycerol (homo sapiens) + Phosphatidylglycerol (homo sapiens) -> Cardiolipin (homo sapiens) + CMP + H+ | cytosol | - | CRLS1 | -
HMR_7755: ATP:Glycerone Phosphotransferase | ATP + Dihydroxyacetone -> ADP + Dihydroxyacetone phosphate + H+ | extracellular space | - | TKFC | -
GLYKm: Glycerol kinase | ATP + Glycerol -> ADP + Glycerol 3-phosphate + H+ | mitochondria | 2.7.1.30 | GK or GK2 or GK or GK3 | -
G3PD1irm: Glycerol 3 phosphate dehydrogenase  NAD   mitochondrial | Glycerol 3-phosphate + NAD+ -> Dihydroxyacetone phosphate + H+ + NADH | mitochondria | 1.1.1.8, 1.1.1.94 | - | -
HMR_0582: CDP-Diacylglycerol-Glycerol-3-Phosphate 3-Phosphatidyltransferase | CDP diacylglycerol (homo sapiens) + Glycerol 3-phosphate -> CMP + H+ + Phosphatidyl glycerol phosphate (homo sapiens) | mitochondria | - | PGS1 | -
PGPP_hsc: Transport of Phosphatidyl Glycerol Phosphate, Mitochondrial | H2O + Phosphatidyl glycerol phosphate (homo sapiens) -> Phosphatidylglycerol (homo sapiens) + Phosphate | mitochondria | - | - | -
HMR_0586: CDP-Diacylglycerol:Phosphatidylglycerol 3-Phosphatidyltransferase | CDP diacylglycerol (homo sapiens) + Phosphatidylglycerol (homo sapiens) -> Cardiolipin (homo sapiens) + CMP + H+ | mitochondria | - | CRLS1 | -
PAFHe: Platelet-activating factor acetylhydrolase | H2O + 1-alkyl 2-acteylglycerol 3-phosphocholine (homo sapiens) -> Acetate + 1-alkyl 2-lysoglycerol 3-phosphocholine + H+ | extracellular space | - | PLA2G7 | -
PETOHMr_hs: Phosphatidylethanolamine N-methyltransferase | 3 S-Adenosyl-L-methionine + Phosphatidylethanolamine (homo sapiens) -> 3 S-Adenosyl-L-homocysteine + 3 H+ + Phosphatidylcholine (homo sapiens) | endoplasmic reticulum | - | PEMT or PEMT or PEMT | -
PCHOLPr_hs: Choline phosphatase | H2O + Phosphatidylcholine (homo sapiens) -> Choline + H+ + Phosphatidic acid (homo sapiens) | endoplasmic reticulum | - | PLD1 | -
PSDm_hs: Phosphatidylserine decarboxylase | H+ + Phosphatidylserine (homo sapiens) -> CO2 + Phosphatidylethanolamine (homo sapiens) | mitochondria | - | PISD | -
PETOHMm_hs: Phosphatidylethanolamine N-methyltransferase | 3 S-Adenosyl-L-methionine + Phosphatidylethanolamine (homo sapiens) -> 3 S-Adenosyl-L-homocysteine + 3 H+ + Phosphatidylcholine (homo sapiens) | mitochondria | - | PEMT or PEMT or PEMT | -
PCHOLPm_hs: Choline phosphatase | H2O + Phosphatidylcholine (homo sapiens) -> Choline + H+ + Phosphatidic acid (homo sapiens) | mitochondria | - | PLD1 | -
CDSm: Phosphatidate cytidylyltransferase | CTP + H+ + Phosphatidic acid (homo sapiens) -> CDP diacylglycerol (homo sapiens) + Diphosphate | mitochondria | - | CDS1 or CDS2 | -
CHLP: Choline phosphate phosphatase | Choline phosphate + H2O -> Choline + Phosphate | cytosol | 3.1.3.75 | PHOSPHO1 | -
CHOLK: Choline kinase | ATP + Choline -> ADP + Choline phosphate + H+ | cytosol | 2.7.1.32 | CHKB or CHKA or CHKB or CHKA | -
CHLPCTD: Choline phosphate cytididyltransferase | Choline phosphate + CTP + H+ -> CDPcholine + Diphosphate | cytosol | 2.7.7.15 | PCYT1A or PCYT1B | -
CEPTC: Choline phosphotransferase | CDPcholine + Diacylglycerol (homo sapiens) -> CMP + H+ + Phosphatidylcholine (homo sapiens) | cytosol | - | CEPT1 or CHPT1 | -
PCHOLP_hs: Choline phosphatase | H2O + Phosphatidylcholine (homo sapiens) -> Choline + H+ + Phosphatidic acid (homo sapiens) | cytosol | - | PLD2 or PLD1 | -
CHAT: Choline O-acetyltransferase | Acetyl-CoA + Choline <-> Acetylcholine + CoA | cytosol | 2.3.1.6 | CHAT or CHAT or CHAT or CHAT | -
HMR_0641: Acetylcholinesterase | Acetylcholine + H2O -> Acetate + Choline + H+ | cytosol | - | ACHE or BCHE | -
PSSA1_hs: Phosphatidylserine synthase homo sapiens | Phosphatidylcholine (homo sapiens) + L-Serine <-> Choline + Phosphatidylserine (homo sapiens) | cytosol | - | PTDSS1 | -
RE3301C_1: Phospholipase D | H2O + Phosphatidylserine (homo sapiens) -> H+ + Phosphatidic acid (homo sapiens) + L-Serine | cytosol | - | PLD2 | -
PSSA2_hs: Phosphatidylserine synthase homo sapiens | Phosphatidylethanolamine (homo sapiens) + L-Serine <-> Ethanolamine + Phosphatidylserine (homo sapiens) | cytosol | - | PTDSS2 | -
ETHAK: Ethanolamine kinase | ATP + Ethanolamine -> ADP + Ethanolamine phosphate + H+ | cytosol | 2.7.1.82 | CHKA or ETNK1 or CHKA or ETNK2 or CHKB | -
PETHCT: Phosphoethanolamine cytidyltransferase | CTP + Ethanolamine phosphate + H+ -> CDPethanolamine + Diphosphate | cytosol | 2.7.7.14 | PCYT2 | -
CEPTE: Ethanolamine phosphotransferase | CDPethanolamine + Diacylglycerol (homo sapiens) -> CMP + H+ + Phosphatidylethanolamine (homo sapiens) | cytosol | 2.7.8.1 | CEPT1 | -
PEOLE_HSPLA2: Formation of 1-Oleoylglycerophosphoethanolamine (Delta 9) by Phospholipase A2 | H2O + Phosphatidylethanolamine (homo sapiens) -> R total 2 position + H+ + 1-Oleoylglycerophosphoethanolamine (Delta 9) | cytosol | - | PLA2G6 or PLA2G2A or PLA2G6 or PLA2G3 or PLA2G4A or PLA2G12A or PLA2G5 or PLA2G2F or PLA2G4B or PLA2G4E | -
PE2LINL_HSPLA2: Formation of 2-Linoleoylglycerophosphoethanolamine by Phospholipase A2 | H2O + Phosphatidylethanolamine (homo sapiens) -> R total 2 position + H+ + 2-Linoleoylglycerophosphoethanolamine | cytosol | - | PLA2G6 or PLA2G2A or PLA2G6 or PLA2G3 or PLA2G4A or PLA2G12A or PLA2G5 or PLA2G2F or PLA2G4B or PLA2G4E | -
PEAR_HSPLA2: Formation of 1-Arachidonoyl-Sn-Glycero-3-Phosphoethanolamine by Phospholipase A2 | H2O + Phosphatidylethanolamine (homo sapiens) -> R total 2 position + H+ + 1-Arachidonoyl-Sn-Glycero-3-Phosphoethanolamine | cytosol | - | PLA2G6 or PLA2G2A or PLA2G6 or PLA2G3 or PLA2G4A or PLA2G12A or PLA2G5 or PLA2G2F or PLA2G4B or PLA2G4E | -
PE203_HSPLA2: Formation of 1-Eicosatrienoylglycerophosphoethanolamine (Delta 11, 14, 17), Lpe (20:3) by Phospholipase A2 | H2O + Phosphatidylethanolamine (homo sapiens) -> R total 2 position + H+ + 1-Eicosatrienoylglycerophosphoethanolamine (Delta 11, 14, 17), Lpe (20:3) | cytosol | - | PLA2G6 or PLA2G2A or PLA2G6 or PLA2G3 or PLA2G4A or PLA2G12A or PLA2G5 or PLA2G2F or PLA2G4B or PLA2G4E | -
PE226_HSPLA2: Formation of 1-Docosahexenoylglyceroethanolamine (Delta 4, 7, 10, 13, 16, 19), Lpe (22:6) by Phospholipase A2 | H2O + Phosphatidylethanolamine (homo sapiens) -> R total 2 position + H+ + 1-Docosahexenoylglyceroethanolamine (Delta 4, 7, 10, 13, 16, 19), Lpe (22:6) | cytosol | - | PLA2G6 or PLA2G2A or PLA2G6 or PLA2G3 or PLA2G4A or PLA2G12A or PLA2G5 or PLA2G2F or PLA2G4B or PLA2G4E | -
PE224_HSPLA2: Formation of 1-Docosatetraenoyglycerophosphoethanolamine (22:4, Delta 7, 10, 13, 16) by Phospholipase A2 | H2O + Phosphatidylethanolamine (homo sapiens) -> R total 2 position + H+ + 1-Docosatetraenoyglycerophosphoethanolamine (22:4, Delta 7, 10, 13, 16) | cytosol | - | PLA2G6 or PLA2G2A or PLA2G6 or PLA2G3 or PLA2G4A or PLA2G12A or PLA2G5 or PLA2G2F or PLA2G4B or PLA2G4E | -
PEDH12_HSPLA2: Formation of 1-Didecanoylglycerophosphoethanolamine (C12:0 Pe) by Phospholipase A2 | H2O + Phosphatidylethanolamine (homo sapiens) -> R total 2 position + H+ + 1-Didecanoylglycerophosphoethanolamine (C12:0 Pe) | cytosol | - | PLA2G6 or PLA2G2A or PLA2G6 or PLA2G3 or PLA2G4A or PLA2G12A or PLA2G5 or PLA2G2F or PLA2G4B or PLA2G4E | -
PEDH13_HSPLA2: Formation of 1-Tridecanoylglycerophosphoethanolamine (C13:0 Pe) by Phospholipase A2 | H2O + Phosphatidylethanolamine (homo sapiens) -> R total 2 position + H+ + 1-Tridecanoylglycerophosphoethanolamine (C13:0 Pe) | cytosol | - | PLA2G6 or PLA2G2A or PLA2G6 or PLA2G3 or PLA2G4A or PLA2G12A or PLA2G5 or PLA2G2F or PLA2G4B or PLA2G4E | -
PEDH15_HSPLA2: Formation of 1-Pentadecanoylglycerophosphoethanolamine (C15:0 Pe) by Phospholipase A2 | H2O + Phosphatidylethanolamine (homo sapiens) -> R total 2 position + H+ + 1-Pentadecanoylglycerophosphoethanolamine (C15:0 Pe) | cytosol | - | PLA2G6 or PLA2G2A or PLA2G6 or PLA2G3 or PLA2G4A or PLA2G12A or PLA2G5 or PLA2G2F or PLA2G4B or PLA2G4E | -
PELINL_HSPLA2: Formation of 1-Linoleoylglycerophosphoethanolamine (Delta 9, 12) by Phospholipase A2 | H2O + Phosphatidylethanolamine (homo sapiens) -> R total 2 position + H+ + 1-Linoleoylglycerophosphoethanolamine (Delta 9,12) | cytosol | - | PLA2G6 or PLA2G2A or PLA2G6 or PLA2G3 or PLA2G4A or PLA2G12A or PLA2G5 or PLA2G2F or PLA2G4B or PLA2G4E | -
HMR_0653: S-Adenosyl-L-Methionine:Phosphatidylethanolamine N-Methyltransferase | S-Adenosyl-L-methionine + Phosphatidylethanolamine (homo sapiens) -> Pe-Nme-Ld-Pool + S-Adenosyl-L-homocysteine + 2 H+ | cytosol | - | PEMT | -
HMR_0654: S-Adenosyl-L-Methionine:Phosphatidyl-N-Methylethanolamine N-Methyltransferase | Pe-Nme-Ld-Pool + S-Adenosyl-L-methionine -> Phosphatidyl-N-Dimethylethanolamine + S-Adenosyl-L-homocysteine + H+ | cytosol | - | PEMT | -
HMR_0657: S-Adenosyl-L-Methionine:Phosphatidyl-N-Dimethylethanolamine N-Methyltransferase | Phosphatidyl-N-Dimethylethanolamine + S-Adenosyl-L-methionine -> S-Adenosyl-L-homocysteine + Phosphatidylcholine (homo sapiens) | cytosol | - | PEMT | -
r0480: S-Adenosyl-L-methionine:ethanolamine-phosphate N-methyltransferase Glycerophospholipid metabolism EC:2.1.1.103 | S-Adenosyl-L-methionine + Ethanolamine phosphate <-> N-methylethanolaminium phosphate(1-) + S-Adenosyl-L-homocysteine + H+ | cytosol | 2.1.1.103 | - | -
PLA2_2: Phospholipase A2 | H2O + Phosphatidylcholine (homo sapiens) -> R total 2 position + H+ + Lysophosphatidylcholine (homo sapiens) | cytosol | - | PLA2G6 or PLA2G2A or PLA2G6 or PLA2G3 or PLA2G4A or PLA2G12A or PLA2G5 or PLA2G2F or PLA2G4B or PLA2G4E | -
LPASE: Lysophospholipase | H2O + Lysophosphatidylcholine (homo sapiens) -> Rtotal c + Sn-Glycero-3-phosphocholine + H+ | cytosol | - | PLA2G4A or CLC or LGALS13 | -
GPDDACHOL: Glycerophosphocholine Phosphodiesterase | Sn-Glycero-3-phosphocholine + H2O -> Choline + Glycerol 2-phosphate + H+ | cytosol | - | GPCPD1 | -
GPDDA1: Glycerophosphodiester phosphodiesterase (Glycerophosphocholine) | Sn-Glycero-3-phosphocholine + H2O -> Choline + Glycerol 3-phosphate + H+ | cytosol | 3.1.4.46, 3.1.4.2 | - | -
G3PD1ir: Glycerol 3 phosphate dehydrogenase  NAD | Dihydroxyacetone phosphate + H+ + NADH <-> Glycerol 3-phosphate + NAD+ | cytosol | 1.1.1.8, 1.1.1.94 | GPD1 | -
G3PD: Glycerol-3-phosphate dehydrogenase (FAD) | FAD + Glycerol 3-phosphate -> Dihydroxyacetone phosphate + FADH2 | cytosol | 1.1.99.5, 1.1.5.3 | GPD2 | -
G3PD2: Glycerol-3-phosphate dehydrogenase (NADP) | Dihydroxyacetone phosphate + H+ + NADPH -> Glycerol 3-phosphate + NADP+ | cytosol | 1.1.1.94 | GPD1 | -
HMR_9805: Sn-Glycero-3-Phosphocholine Cholinephosphohydrolase | Sn-Glycero-3-phosphocholine + H2O -> Choline phosphate + Glycerol + H+ | cytosol | - | ENPP6 | -
GLYK: Glycerol kinase | ATP + Glycerol -> ADP + Glycerol 3-phosphate + H+ | cytosol | 2.7.1.30 | GK or GK2 or GK or GK3 | -
ALCD19y: Alcohol dehydrogenase  glycerol  NADP | Glycerol + NADP+ -> D-Glyceraldehyde + H+ + NADPH | cytosol | 1.1.1.372, 1.1.1.72, 1.1.1.21, 1.1.1.2 | AKR1B1 or AKR1A1 | -
SMS10: Sphingomyelin Synthase, Formation of Sm (D18:1/21:0) | Ceramide (homo sapiens) + Phosphatidylcholine (homo sapiens) -> Diacylglycerol (homo sapiens) + Sm (D18:1/21:0), Sphingomyelin | cytosol | - | SGMS1 or SGMS2 | -
DAGK_hs: Diacylglycerol phosphate kinase (homo sapiens) | ATP + Diacylglycerol (homo sapiens) -> ADP + H+ + Phosphatidic acid (homo sapiens) | cytosol | - | DGKI or DGKB or DGKZ or DGKH or DGKG or DGKB or DGKZ or DGKD or DGKA or DGKH or DGKE or DGKZ or DGKB or DGKD or DGKQ | -
SMS11: Sphingomyelin Synthase, Formation of Sm (D18:1/22:1) | Ceramide (homo sapiens) + Phosphatidylcholine (homo sapiens) -> Diacylglycerol (homo sapiens) + Sm (D18:1/22:1), Sphingomyelin | cytosol | - | SGMS1 or SGMS2 | -
SMS12: Sphingomyelin Synthase, Formation of Sm (D18:1/22:0) | Ceramide (homo sapiens) + Phosphatidylcholine (homo sapiens) -> Diacylglycerol (homo sapiens) + Sm (D18:1/22:0), Sphingomyelin | cytosol | - | SGMS1 or SGMS2 | -
SMS13: Sphingomyelin Synthase, Formation of Sm (D18:0/24:1) | Ceramide (homo sapiens) + Phosphatidylcholine (homo sapiens) -> Diacylglycerol (homo sapiens) + Sm (D18:0/24:1), Sphingomyelin | cytosol | - | SGMS1 or SGMS2 | -
SMS2: Sphingomyelin Synthase, Formation of Sm (D18:1/15:0) | Ceramide (homo sapiens) + Phosphatidylcholine (homo sapiens) -> Diacylglycerol (homo sapiens) + Sm (D18:1/15:0), Sphingomyelin | cytosol | - | SGMS1 or SGMS2 | -